MTHFD1L (methylenetetrahydrofolate dehydrogenase (NADP+ dependent) 1-like)
Signalling relations curated in SPIKE. Organism: Homo sapiens.

- Upstream: MYC activates (+) MTHFD1L by transcription regulation. MYC putative target genes [Zeller 2006, PMID 17093053]
- Interacts with: CASP4 (Y2H) [PMID 17145710, 17353931]; MAGED1 (Y2H) [PMID 17145710, 17353931]; PSMD6 (Y2H) [PMID 17145710, 17353931]; TSC22D1 (Y2H) [PMID 17145710, 17353931]; ILK (Y2H) [PMID 17145710]; NEK6 (Y2H) [PMID 17145710]; PHLDA3 (Y2H) [PMID 17145710, 17353931]; WRAP73 (Y2H) [PMID 17145710, 17353931]